Clec4e: innate immunity interactions
Curated in InnateDB. Organism: Mus musculus.

- Cebpb interacts with Clec4e (transcriptional regulation; Clec4e dna). electrophoretic mobility supershift assay, PMID 10528209
- Clec4e interacts with Cebpd (physical association; Clec4e dna). chromatin immunoprecipitation array, macrophage, bone marrow, PMID 19270711
- Clec4e interacts with Sap130 (physical association; Clec4e dna). coimmunoprecipitation, T cell, hybridoma cell line, PMID 18776906
- Complex of 5 interactors (physical association; Clec4e dna). coimmunoprecipitation, T cell, hybridoma cell line, PMID 18776906
- Fcer1g interacts with Clec4e (physical association; Clec4e dna). anti bait coimmunoprecipitation, B cell, B-cell lymphoma cell, PMID 22689578; anti bait coimmunoprecipitation, epithelial cell, embryonic kidney cell line, PMID 18776906; anti tag coimmunoprecipitation, epithelial cell, embryonic kidney cell line, PMID 18776906